Candidate Homo sapiens genes, from OCR of the figure and alias matching: NLGN3, NRXN3, GLRA1, PCP4, GABARAP, GPHN, CAMK2B, SLC32A1, GABRA1, GABRB1, GABRA3, GABRB3, SLC6A1, GAD2, SLC4A1, SLC1A3, PHGDH, PSAT1, SHMT2

Caption: Illustration of proposed modulation of Cl− transport. Proteins involved in Cl− regulation that are modulated by DTMP treatment. GABA receptors and the glycine receptors are key proteins allowing Cl− into the cell for inhibitory control and subsequent pain relief. The presynaptic release and recycling of GABA, with the aid of neighboring astrocytes, facilitates continued inhibition and pain control as evidenced by a shift in protein expression that would facilitate increased intracellular Cl−. Regarding proteins involved in GABA signaling and Cl− hyperpolarization, DTMP was able to reverse expression of proteomic changes induced by the pain model, as well as to increase expression of proteins unaffected by this but important to GABA and Cl−signaling pathway.
Paper: Differential target multiplexed spinal cord stimulation programming modulates proteins involved in ion regulation in an animal model of neuropathic pain. Dana M Tilley, et al. Mol Pain. 2022;18:17448069211060181. PMC8785327, F4
Pathway figure: Differential target multiplexed spinal cord stimulation programming modulates proteins involved in ion regulation in an animal model of neuropathic pain
